di-trans,poly-cis-dolichol (cpd43482) in ModelSEED biochemistry

Formed in:
- H2O + Dolichyl phosphate <=> Phosphate + di-trans,poly-cis-dolichol (rxn48860)
Consumed in:
- CTP + di-trans,poly-cis-dolichol <=> H+ + CDP + Dolichyl phosphate (rxn48810)
- Palmitoyl-CoA + di-trans,poly-cis-dolichol <=> CoA + dolichyl hexadecanoate (rxn49085)
- a 1,2-diacyl-sn-glycero-3-phosphocholine + di-trans,poly-cis-dolichol <=> Acyldolichol + a 1-acyl-sn-glycero-3-phosphocholine (rxn49273)
- NADP + di-trans,poly-cis-dolichol <=> NADPH + H+ + di-trans,cis-polyprenol (rxn50274)